tetrahydrocorticosterone
Rattus norvegicus, Comparative Toxicogenomics Database, MeSH C003676

Effects on cell and tissue processes:
- [Cisplatin affects regulation of metabolic process] which results in increased abundance of tetrahydrocorticosterone metabolite, in Urine (PMID 31926187)
